Haloperidol
Homo sapiens, Comparative Toxicogenomics Database, MeSH D006220

Haloperidol results in decreased expression of protein:
- ACADVL, ACAT1, ALDH18A1, ATP6V1B1, BCAT2, CNOT3, COPS4, CPNE3, CTNNA1, DDX5, DHX36, DHX38, DR1, ERAP1, EZR, FLT1, GFAP, GTF2E1, HNRNPK, HSD17B4, KIF5C, MAP1A, MMP10, MYO5B, NCAPH, NIFK, NSF, NUP54, PCMT1, PDLIM5, PDZRN3, PLS3, PURB, PYGM, RCN1, RDH11, RDX, RPL19, RPLP0P6, RPS16, RRBP1, SARS1, SATB2, SF3B4, SRPRA, STIP1, TAGLN2, TCAF1, TLN2, TM9SF2, TMOD3, TRIM28, TRMT13, UBQLN4, UBTF, WDR12, WWC3, XIRP2, ZFR (PMID 34122009)

Haloperidol results in increased expression of protein:
- AP2M1, AP3B1, ASPH, CCDC121, CFL1, CHORDC1, DDX27, DLG2, DNAH3, DNAJB11, EIF2B5, FABP3, H2AC20, H2AJ, HARS1, KDR, KPNA4, KREMEN1, LIPA, MCAM, MRPS31, PFN1, PLPBP, PMPCA, PPA1, PRPF19, PTMA, PURA, RPL30, RPS27, SEC63, SERPINA3, SPEG, TTBK1, UBE2NL, UGP2, USP5, XPNPEP1 (PMID 34122009)
- DRD2 (PMID 20730801)
- PRL (PMID 11048906)

Haloperidol results in increased expression of mRNA:
- DEPP1, FNDC4, GDPD3, INHBE, NR0B2, NUPR1, SERPINA3, WIPI1 (PMID 17175557)
- FASN, HMGCR, HMGCS1, SCD (PMID 16027736)
- LDLR, SC5D (PMID 17052361)
- BDNF (PMID 29182611)
- DRD2 (PMID 20730801)
- PER1 (PMID 27746588)
- SLC2A4 (PMID 16002093)
- TMPRSS2 (PMID 32808185)

Haloperidol results in decreased expression of mRNA:
- ABCB1, ABCC1, GSTP1 (PMID 15946544)
- ASNS, TAGLN (PMID 17175557)
- CRH (PMID 16205782)
- CRY1 (PMID 27746588)
- VIPR2 (PMID 27900577)

Haloperidol binds to protein:
- DRD1, MCHR1 (PMID 16983399)
- DRD2 (PMID 11997696)
- HTR2A (PMID 7520908)
- SLC18A2 (PMID 7912402)

Haloperidol affects the activity of protein:
- DRD1, DRD2, DRD4 (PMID 23611293)

Haloperidol results in decreased activity of protein:
- ABCB1 (PMID 16810505)
- KCNH2 (PMID 15671647)

Haloperidol affects the expression of mRNA:
- ADCYAP1R1 (PMID 27900577)

Haloperidol results in increased activity of protein:
- HMGCR (PMID 16027736)

Haloperidol affects the expression of protein:
- PRL (PMID 1304992)

Haloperidol results in increased secretion of protein:
- PRL (PMID 9265911)

Haloperidol results in increased expression of mRNA alternative form:
- QKI (PMID 19335891)

Interactions in context:
- Haloperidol inhibits the reaction [ABCB1 protein results in decreased susceptibility to Doxorubicin] (PMID 15946544)
- Haloperidol inhibits the reaction [ABCC1 protein results in decreased susceptibility to Doxorubicin] (PMID 15946544)
- Haloperidol inhibits the reaction [ABCG2 protein results in increased transport of Mitoxantrone] (PMID 18834354)
- [Cuprizone co-treated with Haloperidol] results in decreased expression of ACSL3 protein (PMID 34122009)
- [Cuprizone co-treated with Haloperidol] results in decreased expression of ADSL protein (PMID 34122009)
- [Cuprizone co-treated with Haloperidol] results in decreased expression of AGPS protein (PMID 34122009)
- [Cuprizone co-treated with Haloperidol] results in increased expression of AK4 protein (PMID 34122009)
- [Cuprizone co-treated with Haloperidol] results in decreased expression of ANKHD1 protein (PMID 34122009)
- [Cuprizone co-treated with Haloperidol] results in increased expression of APPL1 protein (PMID 34122009)
- [Cuprizone co-treated with Haloperidol] results in increased expression of ATP2A3 protein (PMID 34122009)
- [Cuprizone co-treated with Haloperidol] results in increased expression of BOP1 protein (PMID 34122009)
- [Cuprizone co-treated with Haloperidol] results in decreased expression of CAP1 protein (PMID 34122009)
- [Cuprizone co-treated with Haloperidol] results in increased expression of CBX5 protein (PMID 34122009)
- [Cuprizone co-treated with Haloperidol] results in decreased expression of CCT8 protein (PMID 34122009)
- [Cuprizone co-treated with Haloperidol] results in increased expression of CFAP161 protein (PMID 34122009)
- [Cuprizone co-treated with Haloperidol] results in decreased expression of CFDP1 protein (PMID 34122009)
- [Cuprizone co-treated with Haloperidol] results in decreased expression of CMYA5 protein (PMID 34122009)
- [Cuprizone co-treated with Haloperidol] results in decreased expression of COPS3 protein (PMID 34122009)
- [Cuprizone co-treated with Haloperidol] results in increased expression of CYB5R1 protein (PMID 34122009)
- CYP2D6 protein polymorphism affects the susceptibility to Haloperidol (PMID 15538130)
- CYP3A4 protein results in increased oxidation of and results in increased activity of Haloperidol (PMID 12584149)
- Fluoxetine inhibits the reaction [CYP3A4 protein results in increased oxidation of and results in increased activity of Haloperidol] (PMID 12584149)
- Fluvoxamine inhibits the reaction [CYP3A4 protein results in increased oxidation of and results in increased activity of Haloperidol] (PMID 12584149)
- nefazodone inhibits the reaction [CYP3A4 protein results in increased oxidation of and results in increased activity of Haloperidol] (PMID 12584149)
- norfluoxetine inhibits the reaction [CYP3A4 protein results in increased oxidation of and results in increased activity of Haloperidol] (PMID 12584149)
- Trazodone inhibits the reaction [CYP3A4 protein results in increased oxidation of and results in increased activity of Haloperidol] (PMID 12584149)
- CYP3A5 protein results in increased oxidation of and results in increased activity of Haloperidol (PMID 12584149)
- Fluoxetine inhibits the reaction [CYP3A5 protein results in increased oxidation of and results in increased activity of Haloperidol] (PMID 12584149)
- Fluvoxamine inhibits the reaction [CYP3A5 protein results in increased oxidation of and results in increased activity of Haloperidol] (PMID 12584149)
- nefazodone inhibits the reaction [CYP3A5 protein results in increased oxidation of and results in increased activity of Haloperidol] (PMID 12584149)
- norfluoxetine inhibits the reaction [CYP3A5 protein results in increased oxidation of and results in increased activity of Haloperidol] (PMID 12584149)
- Trazodone inhibits the reaction [CYP3A5 protein results in increased oxidation of and results in increased activity of Haloperidol] (PMID 12584149)
- [Cuprizone co-treated with Haloperidol] results in increased expression of DDX46 protein (PMID 34122009)
- [Cuprizone co-treated with Haloperidol] results in decreased expression of DNAH1 protein (PMID 34122009)
- [Cuprizone co-treated with Haloperidol] results in decreased expression of DNAJB1 protein (PMID 34122009)
- [Cuprizone co-treated with Haloperidol] results in increased expression of DNAJB11 protein (PMID 34122009)
- DRD2 protein binds to Haloperidol (PMID 14552778)
- DRD2 protein binds to Haloperidol analog (PMID 14552778)
- Thioctic Acid inhibits the reaction [Haloperidol results in increased expression of DRD2 mRNA] (PMID 20730801)
- Thioctic Acid inhibits the reaction [Haloperidol results in increased expression of DRD2 protein] (PMID 20730801)
- DRD3 protein binds to Haloperidol analog (PMID 14552778)
- DTNBP1 gene polymorphism results in increased susceptibility to Haloperidol (PMID 19369910)
- DTNBP1 protein affects the susceptibility to Haloperidol (PMID 19369910)
- [Cuprizone co-treated with Haloperidol] results in decreased expression of EEF1G protein (PMID 34122009)
- [Cuprizone co-treated with Haloperidol] results in increased expression of EIF5A protein (PMID 34122009)
- [Cuprizone co-treated with Haloperidol] results in increased expression of ERGIC1 protein (PMID 34122009)
- [Cuprizone co-treated with Haloperidol] results in increased expression of GALNT2 protein (PMID 34122009)
- [Cuprizone co-treated with Haloperidol] results in decreased expression of GDA protein (PMID 34122009)
- [Cuprizone co-treated with Haloperidol] results in increased expression of GLO1 protein (PMID 34122009)
- [Cuprizone co-treated with Haloperidol] results in increased expression of GNAO1 protein (PMID 34122009)
- [Cuprizone co-treated with Haloperidol] results in increased expression of GOT2 protein (PMID 34122009)
- Haloperidol inhibits the reaction [GSTP1 protein results in decreased susceptibility to Doxorubicin] (PMID 15946544)
- [Cuprizone co-treated with Haloperidol] results in increased expression of HADHB protein (PMID 34122009)
- [Cuprizone co-treated with Haloperidol] results in increased expression of HCFC1 protein (PMID 34122009)
- [Haloperidol results in increased activity of HMGCR protein] which results in increased abundance of Cholesterol (PMID 16027736)
- [Haloperidol results in increased activity of HMGCR protein] which results in increased abundance of Triglycerides (PMID 16027736)
- [Cuprizone co-treated with Haloperidol] results in decreased expression of HNRNPC protein (PMID 34122009)
- [Cuprizone co-treated with Haloperidol] results in increased expression of HSPH1 protein (PMID 34122009)
- [Cuprizone co-treated with Haloperidol] results in increased expression of IKBIP protein (PMID 34122009)
- [Cuprizone co-treated with Haloperidol] results in increased expression of IMPDH1 protein (PMID 34122009)
- Haloperidol inhibits the reaction [KCNH2 protein results in increased transport of Thallium] (PMID 19583963, 21158687)
- [Cuprizone co-treated with Haloperidol] results in increased expression of KDM1A protein (PMID 34122009)
- [Cuprizone co-treated with Haloperidol] results in decreased expression of KIZ protein (PMID 34122009)
- [Cuprizone co-treated with Haloperidol] results in increased expression of KLC4 protein (PMID 34122009)
- [Cuprizone co-treated with Haloperidol] results in increased expression of KLHDC2 protein (PMID 34122009)
- [Cuprizone co-treated with Haloperidol] results in decreased expression of KREMEN1 protein (PMID 34122009)
- [Cuprizone co-treated with Haloperidol] results in increased expression of LGALS1 protein (PMID 34122009)
- [Cuprizone co-treated with Haloperidol] results in decreased expression of MAPRE1 protein (PMID 34122009)
- [Cuprizone co-treated with Haloperidol] results in decreased expression of MYADM protein (PMID 34122009)
- [Cuprizone co-treated with Haloperidol] results in increased expression of NAP1L3 protein (PMID 34122009)
- [Cuprizone co-treated with Haloperidol] results in decreased expression of NDUFV1 protein (PMID 34122009)
- [Cuprizone co-treated with Haloperidol] results in increased expression of NOP14 protein (PMID 34122009)
- [Cuprizone co-treated with Haloperidol] results in increased expression of NQO1 protein (PMID 34122009)
- [Cuprizone co-treated with Haloperidol] results in increased expression of OAT protein (PMID 34122009)
- [Cuprizone co-treated with Haloperidol] results in increased expression of PFKP protein (PMID 34122009)
- [Cuprizone co-treated with Haloperidol] results in decreased expression of PPM1F protein (PMID 34122009)
- [Cuprizone co-treated with Haloperidol] results in decreased expression of PPP1R14B protein (PMID 34122009)
- [Cuprizone co-treated with Haloperidol] results in decreased expression of PPP5C protein (PMID 34122009)
- [Cuprizone co-treated with Haloperidol] results in decreased expression of PRKAR2A protein (PMID 34122009)
- [Cuprizone co-treated with Haloperidol] results in increased expression of PRKCSH protein (PMID 34122009)
- [Cuprizone co-treated with Haloperidol] results in increased expression of PRXL2A protein (PMID 34122009)
- [Cuprizone co-treated with Haloperidol] results in increased expression of PSMD12 protein (PMID 34122009)
- [Cuprizone co-treated with Haloperidol] results in increased expression of PYCR1 protein (PMID 34122009)
- [Cuprizone co-treated with Haloperidol] results in increased expression of RAB5A protein (PMID 34122009)
- [Cuprizone co-treated with Haloperidol] results in decreased expression of RANBP3 protein (PMID 34122009)
- [Cuprizone co-treated with Haloperidol] results in decreased expression of RAP1BL protein (PMID 34122009)
- [Cuprizone co-treated with Haloperidol] results in increased expression of RCN1 protein (PMID 34122009)
- [Cuprizone co-treated with Haloperidol] results in increased expression of RPL13 protein (PMID 34122009)
- [Cuprizone co-treated with Haloperidol] results in increased expression of RPL18A protein (PMID 34122009)
- [Cuprizone co-treated with Haloperidol] results in increased expression of RPL19 protein (PMID 34122009)
- [Cuprizone co-treated with Haloperidol] results in increased expression of RPL6 protein (PMID 34122009)
- [Cuprizone co-treated with Haloperidol] results in increased expression of RPL8 protein (PMID 34122009)
- [Cuprizone co-treated with Haloperidol] results in increased expression of RPS27A protein (PMID 34122009)
- [Cuprizone co-treated with Haloperidol] results in increased expression of RPS9 protein (PMID 34122009)
- [Cuprizone co-treated with Haloperidol] results in decreased expression of RSF1 protein (PMID 34122009)
- [Cuprizone co-treated with Haloperidol] results in increased expression of SAE1 protein (PMID 34122009)
- [Cuprizone co-treated with Haloperidol] results in decreased expression of SBDS protein (PMID 34122009)
- [Cuprizone co-treated with Haloperidol] results in increased expression of SEC61A1 protein (PMID 34122009)
- [Cuprizone co-treated with Haloperidol] results in increased expression of SGCD protein (PMID 34122009)
- [Cuprizone co-treated with Haloperidol] results in increased expression of SH3KBP1 protein (PMID 34122009)
- [Cuprizone co-treated with Haloperidol] results in decreased expression of SH3PXD2B protein (PMID 34122009)
- Haloperidol inhibits the reaction [SLC22A2 protein results in increased uptake of Tetraethylammonium] (PMID 23770354)
- [Cuprizone co-treated with Haloperidol] results in increased expression of SLC25A3 protein (PMID 34122009)
- SNAP25 gene SNP affects the susceptibility to Haloperidol (PMID 15823421)
- Haloperidol results in increased cleavage of and results in increased activity of SREBF2 protein (PMID 17052361)
- [Cuprizone co-treated with Haloperidol] results in increased expression of SRSF2 protein (PMID 34122009)
- [Cuprizone co-treated with Haloperidol] results in increased expression of SRSF5 protein (PMID 34122009)
- [Cuprizone co-treated with Haloperidol] results in increased expression of STT3A protein (PMID 34122009)
- [Cuprizone co-treated with Haloperidol] results in increased expression of TCERG1 protein (PMID 34122009)
- [Cuprizone co-treated with Haloperidol] results in decreased expression of TGOLN2 protein (PMID 34122009)
- [Cuprizone co-treated with Haloperidol] results in increased expression of TMEM109 protein (PMID 34122009)
- [Cuprizone co-treated with Haloperidol] results in increased expression of TRPV5 protein (PMID 34122009)
- [Cuprizone co-treated with Haloperidol] results in decreased expression of TUBB4B protein (PMID 34122009)
- [Cuprizone co-treated with Haloperidol] results in decreased expression of TXLNA protein (PMID 34122009)
- [Cuprizone co-treated with Haloperidol] results in increased expression of UBC protein (PMID 34122009)
- [Cuprizone co-treated with Haloperidol] results in decreased expression of USO1 protein (PMID 34122009)
- [Cuprizone co-treated with Haloperidol] results in increased expression of USP5 protein (PMID 34122009)
- [Cuprizone co-treated with Haloperidol] results in increased expression of USP7 protein (PMID 34122009)
- [Cuprizone co-treated with Haloperidol] results in decreased expression of WARS1 protein (PMID 34122009)

Effects on cell and tissue processes:
- Haloperidol results in decreased cardiac muscle cell contraction, in Induced Pluripotent Stem Cells, Myocytes, Cardiac (PMID 25538221)
- Haloperidol results in increased membrane lipid catabolic process, in Serum (PMID 19742187)
- Haloperidol results in increased membrane lipid catabolic process, in Plasma (PMID 21422766)
- Haloperidol affects regulation of cardiac muscle cell contraction, in Pluripotent Stem Cells, Myocytes, Cardiac (PMID 25237062)
- Haloperidol results in increased response to oxidative stress, in Serum (PMID 19742187)
- Haloperidol results in increased response to oxidative stress, in Plasma (PMID 21422766)
- Haloperidol results in increased response to oxidative stress, in Nervous System, Cell Line, Tumor (PMID 20730801)
- Thioctic Acid inhibits the reaction [Haloperidol results in increased response to oxidative stress], in Nervous System, Cell Line, Tumor (PMID 20730801)
- Haloperidol results in decreased sarcomere organization, in Pluripotent Stem Cells, Myocytes, Cardiac (PMID 31533062)
